Ortholog: molecular chaperone HscC
KEGG ortholog K04045
Symbol: hscC

[Functional classification]
KEGG Orthology (KO) > Brite Hierarchies > Protein families: genetic information processing > Chaperones and folding catalysts
Chaperones and folding catalysts > Heat shock proteins > HSP70 / DNAK

[Genes in model organisms]
Escherichia coli K-12 MG1655: hscC

[Cross-references]
COG: COG0443
GO: 0031072 0140662
TC: 1.A.33

[References]
Kluck CJ et al. Structure-function analysis of HscC, the Escherichia coli member of a novel subfamily of specialized Hsp70 chaperones. J Biol Chem 277:41060-9 (2002) doi:10.1074/jbc.M206520200
